Pathway figure: Wnt Signaling: From Mesenchymal Cell Fate to Lipogenesis and Other Mature Adipocyte Functions
Paper: Wnt Signaling: From Mesenchymal Cell Fate to Lipogenesis and Other Mature Adipocyte Functions. Devika P. Bagchi, et al. Diabetes. 2021 Jul;70(7):1419-1430. PMC8336005, F5
Candidate Homo sapiens genes, from OCR of the figure and alias matching: LRP6, LRP5, GSK3B, APC, ZNRF3, RSPO3, LGR4, SFRP5, CTNNB1, TCF7L2

Caption: Wnt signaling is associated with metabolic disease in humans. Emerging genetic evidence in humans links specific members of the Wnt signaling pathway to body fat distribution, obesity, cardiovascular disease, and type 2 diabetes.
